MNXR133094: xylan 1,4-beta-xylosidase

Reaction: 3,4-Dinitrophenyl-beta-D-xylopyranoside + H2O = 3,4-dinitrophenol + beta-D-xylose
Not balanced or not checked.
Compounds:
- 3,4-Dinitrophenyl-beta-D-xylopyranoside (MNXM164197; sabiorkM:21028)
- H2O (WATER; mnx:WATER), H2O, charge 0, SMILES [H]O[H]
- 3,4-dinitrophenol (MNXM36070; chebi:39358), C6H4N2O5, charge 0, SMILES O=[N+]([O-])C1=CC=C(O)C=C1[N+](=O)[O-]
- beta-D-xylose (MNXM5071; chebi:28161), C5H10O5, charge 0, SMILES O[C@@H]1[C@@H](O)[C@H](O)OC[C@H]1O
EC numbers: 3.2.1.37 (xylan 1,4-beta-xylosidase)

The same reaction in each source database:
- SABIO-RK 6977: H2O + 3,4-Dinitrophenyl-beta-D-xylopyranoside = beta-D-Xylose + 3,4-Dinitrophenol
